Automatic matches of the figure's words to Homo sapiens gene names (unchecked): DMRT1, NR5A1, MAP3K4, GATA4, FGFR1, FGF9, WT1, SOX8, AMH, SOX9, AR, SRY, CTNNB1, RSPO1, CBX2, WNT4, DHH, LHX9, EMX2, CYP19A1, FST
Automatic matches of the figure's words to Mus musculus gene names (unchecked): Dmrt1, Nr5a1, Map3k4, Gata4, Fgfr1, Fgf9, Wt1, Sox8, Amh, Sox9, Ar, Sry, Ctnnb1, Rspo1, Cbx2, Wnt4, Dhh, Lhx9, Emx2, Cyp19a1, Fst

Caption: Overview of the key genes and regulatory networks leading from the bi-potential gonad to either testis or ovary development in mouse. a Genes that are essential for the development of the bi-potential gonad have been identified due to the total lack of gonads in the corresponding knockout mouse strain and they have been shown to be expressed in the bi-potential gonad. Functional studies revealed that specifically the WT1 −KTS isoform binds to and activates the Nr5a1 promoter in conjunction with LHX9. In the spleen and adrenal gland, CBX2 has been shown to regulate Nr5a1, leading to the hypothesis of a similar function in the bi-potential gonad. b Various genes have been implicated in the pathways leading to testis development in mouse. In XY mouse embryos, Sry is transiently expressed in the bi-potential gonad, whereas in human embryos, SRY expression is periodic. However, in both species, Sry expression initiates an increase of Sox9 expression, which then stimulates Fgf9 expression. Both FGF9 and SOX9 act in a positive feedback loop, which act to suppress the female specific genes, especially Wnt4 and subsequently lead to the manifestation of the testis-specific program. Numerous other genes and their gene products, such as Gata4, Fog2, Wt1 (+KTS isoform), Nr5a1, Pgsd, Fgfr1, Cbx2, Sox8, Amh, Dax1, and Dhh are necessary for the regulation (positive as well as negative) and maintenance of this crucial male determining pathway. Dmrt1 has recently been shown to be required for the maintenance of gonadal sex, especially to prevent female reprogramming in postnatal mouse testis. c In XX individuals, Sry is absent and ovary-specific genes, such as Rspo1, Wnt4, and Foxl2 are expressed. Rspo1 −/− ovaries show reduced levels of WNT4, suggesting that Rspo1 acts upstream of Wnt4. However, a synergistic action of WNT4 and RSPO1 to activate β-catenin has also been suggested. WNT4/β-catenin have been proposed to suppress the SOX9/FGF9 positive feedback loop, allowing the ovarian-specific pathway to progress. WNT4 and FOXL2 are also involved in the positive regulation of Bmp2. Together, FOXL2, RSPO1, and WNT4 activate Fst expression. Genes of the female pathway that have been shown or suggested to interact with the male pathway are shown in red, genes of the male pathway interacting with the female pathway are highlighted in blue. In this figure, solid lines do not necessarily imply direct interactions. Question marks indicate that the position of that gene and the interaction with other genes has been proposed. Many pathways shown in this figure are similar or even identical between mouse and human; however, for some of them, there might be differences between the two species
Paper: Mammalian sex determination—insights from humans and mice. Stefanie Eggers, et al. Chromosome Res. 2012;20(1):215-238. PMC3279640, F1
Pathway figure: Bi-potential gonad development to either testis or ovary
